1-(4-methoxyphenyl)piperazine
Caenorhabditis elegans, Comparative Toxicogenomics Database, MeSH C490166

Effects on cell and tissue processes:
- 1-(4-methoxyphenyl)piperazine affects developmental process (PMID 31755144)
- 1-(4-methoxyphenyl)piperazine results in increased negative regulation of brood size (PMID 31755144)
- 1-(4-methoxyphenyl)piperazine results in increased positive regulation of reactive oxygen species biosynthetic process (PMID 31755144)
- 1-(4-methoxyphenyl)piperazine affects regulation of locomotion (PMID 31755144)
- 1-(4-methoxyphenyl)piperazine results in decreased sensitization, in Dopaminergic Neurons (PMID 31755144)
